Alterations in HLA Class I-Presented Immunopeptidome and Class I-Interactome upon Osimertinib Resistance in EGFR Mutant Lung Adenocarcinoma
Alterations in HLA Class I-Presented Immunopeptidome and Class I-Interactome upon Osimertinib Resistance in EGFR Mutant Lung Adenocarcinoma. Yue A. Qi, et al. Cancers (Basel). 2021 Oct;13(19):4977. PMC8507780, F10

Antigen generation and HLA Class—I associated antigen presentation signaling pathway. Down-regulated autophagosome, immunoproteasome, phagosome were main avenues to generate degraded protein (e.g., antigen). Down-regulated HLA-I complex and peptidases contribute to reduced antigen presentation in OsiR.

Automatic matches of the figure's words to Homo sapiens gene names (unchecked): ATG2A, ATG13, PDIA3, ERAP1, TAP1, B2M, PSMB9, PSMB10, LNPEP, VPS37B, STX16, CALR
Automatic matches of the figure's words to Mus musculus gene names (unchecked): Atg2a, Atg13, Pdia3, Erap1, Tap1, B2m, Psmb9, Psmb10, Lnpep, Vps37b, Stx16, Calr
